9-deoxy-delta-9-prostaglandin D2
Homo sapiens, Comparative Toxicogenomics Database, MeSH C037112

9-deoxy-delta-9-prostaglandin D2 results in increased cleavage of protein:
- ARHGDIB, PARP1 (PMID 15843042)

9-deoxy-delta-9-prostaglandin D2 results in increased activity of protein:
- CASP3 (PMID 15843042)
- PPARG (PMID 17030193)

9-deoxy-delta-9-prostaglandin D2 results in increased expression of mRNA:
- GDF15 (PMID 14662774)
- PPARG (PMID 12595494)

9-deoxy-delta-9-prostaglandin D2 results in increased expression of protein:
- GDF15 (PMID 14662774)
- TG (PMID 11078701)

9-deoxy-delta-9-prostaglandin D2 results in decreased expression of mRNA:
- CES1 (PMID 11409902)

9-deoxy-delta-9-prostaglandin D2 results in decreased activity of protein:
- EP300 (PMID 22141352)

9-deoxy-delta-9-prostaglandin D2 results in increased expression of protein modified form:
- JUN (PMID 11401521)

Interactions in context:
- [9-deoxy-delta-9-prostaglandin D2 binds to and results in increased activity of PPARG protein] promotes the reaction [[25-hydroxycholesterol binds to and results in increased activity of NR1H3 protein] which results in increased expression of ABCA1 mRNA] (PMID 12595494)
- [9-deoxy-delta-9-prostaglandin D2 binds to and results in increased activity of PPARG protein] which results in increased expression of ABCA1 mRNA (PMID 12595494)
- [AKR1C3 protein results in decreased metabolism of Prostaglandin D2] which results in decreased chemical synthesis of 9-deoxy-delta-9-prostaglandin D2 (PMID 20036328)
- [9-deoxy-delta-9-prostaglandin D2 binds to and results in increased activity of PPARG protein] promotes the reaction [APOA1 protein results in increased transport of Cholesterol] (PMID 12595494)
- [2-chloro-5-nitrobenzanilide results in decreased activity of PPARG protein] inhibits the reaction [9-deoxy-delta-9-prostaglandin D2 results in increased expression of GDF15 protein] (PMID 14662774)
- GSTA1 protein affects the metabolism of 9-deoxy-delta-9-prostaglandin D2 (PMID 9084911)
- GSTA2 protein affects the metabolism of 9-deoxy-delta-9-prostaglandin D2 (PMID 9084911)
- GSTM1 protein affects the metabolism of 9-deoxy-delta-9-prostaglandin D2 (PMID 9084911)
- [9-deoxy-delta-9-prostaglandin D2 binds to and results in increased activity of PPARG protein] promotes the reaction [[25-hydroxycholesterol binds to and results in increased activity of NR1H3 protein] which results in increased transport of Cholesterol] (PMID 12595494)
- [9-deoxy-delta-9-prostaglandin D2 binds to and results in increased activity of PPARG protein] which results in increased expression of NR1H3 mRNA (PMID 12595494)
- 9-deoxy-delta-9-prostaglandin D2 binds to and results in increased activity of PPARG protein (PMID 11343236, 15491415)
- Ethanol inhibits the reaction [9-deoxy-delta-9-prostaglandin D2 results in increased activity of PPARG protein] (PMID 17030193)
- 9-deoxy-delta-9-prostaglandin D2 binds to and results in increased activity of PTGDR protein (PMID 9579725)
- 9-deoxy-delta-9-prostaglandin D2 inhibits the reaction [Prostaglandin D2 binds to PTGDR protein] (PMID 9579725)
- 9-deoxy-delta-9-prostaglandin D2 promotes the reaction [TSHB protein results in increased expression of TG protein] (PMID 11078701)

Effects on cell and tissue processes:
- 9-deoxy-delta-9-prostaglandin D2 binds to and results in increased cAMP biosynthetic process, in HEK293 Cells (PMID 9579725)
- 9-deoxy-delta-9-prostaglandin D2 results in decreased cell population proliferation, in Skin, Cell Line, Tumor (PMID 14512786)
